# TPP - Xanthomonadales

Organism: Xanthomonadales
Source: RegPrecise 3
Regulator type: RNA regulatory element
Genomes: Xylella fastidiosa 9a5c (1 genes); Xanthomonas campestris pv. campestris str. ATCC 33913 (1 genes); Stenotrophomonas maltophilia K279a (3 genes); Xanthomonas axonopodis pv. citri str. 306 (1 genes)

Regulated gene orthologs, most conserved first:
- thiC (Thiamin biosynthesis protein ThiC): 4 of 4 genomes (XF1888, XCC3319, Smlt3909, XAC3447)
- omp_thi (Predicted thiamin-specific outer membrane transporter, TonB-dependent): 1 of 4 genomes (Smlt0190)
- pnuT (Predicted thiamin transporter PnuT): 1 of 4 genomes (Smlt0189)

Biological process: Thiamine biosynthesis
Effector: Thiamine pyrophosphate
Regulator family: RF00059
